Clomiphene citrate
KEGG compound C08161
Also called: Clomifene citrate

## Properties
- Formula: C26H28ClNO. C6H8O7
- Exact mass: 597.2129
- Mol weight: 598.0831

## Comment
- Same as: D00962

## Cross-references
- CAS: 50-41-9
- PubChem: 10361
